Reactive Oxygen Species (part 19 of 19)
Homo sapiens, Comparative Toxicogenomics Database, MeSH D017382

- THBS1 protein affects the reaction [[Paraquat affects reactive oxygen species metabolic process] which results in increased abundance of Reactive Oxygen Species], in A549 Cells (PMID 30419666)
- [Thimerosal affects reactive oxygen species metabolic process] which results in increased abundance of Reactive Oxygen Species, in Brain, Cell Line, Tumor (PMID 38325586)
- [[Thimerosal co-treated with Aluminum Hydroxide] results in increased reactive oxygen species metabolic process] which results in increased abundance of Reactive Oxygen Species, in Neurons, Cell Line, Tumor (PMID 36411272)
- Thioctic Acid inhibits the reaction [[cyanoginosin LR affects reactive oxygen species metabolic process] which results in increased abundance of Reactive Oxygen Species], in Hep G2 Cells (PMID 32061150)
- Thioctic Acid inhibits the reaction [[cyanoginosin LR affects reactive oxygen species metabolic process] which results in increased abundance of Reactive Oxygen Species], in Liver, Cell Line, Tumor (PMID 32061150)
- Thioctic Acid inhibits the reaction [[cyanoginosin LR affects reactive oxygen species metabolic process] which results in increased abundance of Reactive Oxygen Species], in Brain, Astrocytes, Cells, Cultured (PMID 27796937)
- [Thiostrepton affects reactive oxygen species metabolic process] which results in decreased abundance of Reactive Oxygen Species, in MCF-7 Cells (PMID 32661532)
- Thymol inhibits the reaction [[Diethylhexyl Phthalate affects reactive oxygen species metabolic process] which results in increased abundance of Reactive Oxygen Species], in HEK293 Cells, Intracellular Space (PMID 35521929)
- [thymoquinone affects reactive oxygen species metabolic process] which results in increased abundance of Reactive Oxygen Species, in Melanocytes, Cell Line, Tumor, Intracellular Space (PMID 34627931)
- THZ1 compound inhibits the reaction [[Benzo(a)pyrene affects reactive oxygen species metabolic process] which results in increased abundance of Reactive Oxygen Species], in Lung, Epithelial Cells, Cell Line, Intracellular Space (PMID 37515497)
- [titanium dioxide affects reactive oxygen species metabolic process] which results in increased abundance of Reactive Oxygen Species, in A549 Cells (PMID 33766574)
- [titanium dioxide affects reactive oxygen species metabolic process] which results in increased abundance of Reactive Oxygen Species, in HeLa Cells (PMID 33766574)
- TLR4 protein inhibits the reaction [genkwanin inhibits the reaction [[1-Methyl-4-phenylpyridinium affects reactive oxygen species metabolic process] which results in increased abundance of Reactive Oxygen Species]], in Neurons, Cell Line, Tumor (PMID 34481870)
- [TMSB4X protein affects reactive oxygen species metabolic process] which affects the abundance of Reactive Oxygen Species, in HeLa Cells (PMID 33526986)
- TNFAIP3 protein affects the reaction [RNF31 protein affects the reaction [[Lipopolysaccharides affects reactive oxygen species metabolic process] which results in increased abundance of Reactive Oxygen Species]], in Liver, Cell Line (PMID 34416243)
- TNFAIP3 protein inhibits the reaction [[Lipopolysaccharides affects reactive oxygen species metabolic process] which results in increased abundance of Reactive Oxygen Species], in Liver, Cell Line (PMID 34416243)
- [TNF protein affects reactive oxygen species metabolic process] which results in increased abundance of Reactive Oxygen Species, in A549 Cells, Mitochondria (PMID 34255241)
- [TNF protein results in increased reactive oxygen species metabolic process] which results in increased abundance of Reactive Oxygen Species, in Dermis, Fibroblasts, Cells, Cultured, Intracellular Space (PMID 39127184)
- [TNF protein results in increased reactive oxygen species metabolic process] which results in increased abundance of Reactive Oxygen Species, in Human Umbilical Vein Endothelial Cells (PMID 39987982)
- [[tofacitinib co-treated with IFNG protein] affects reactive oxygen species metabolic process] which results in decreased abundance of Reactive Oxygen Species, in Caco-2 Cells (PMID 33130239)
- [[tofacitinib co-treated with IFNG protein co-treated with lipopolysaccharide, Escherichia coli O111 B4] affects reactive oxygen species metabolic process] which results in increased abundance of Reactive Oxygen Species, in THP-1 Cells (PMID 33130239)
- Tolterodine Tartrate inhibits the reaction [[Lipopolysaccharides affects reactive oxygen species metabolic process] which results in increased abundance of Reactive Oxygen Species], in Urinary Bladder, Epithelial Cells, Cell Line, Tumor, Intracellular Space (PMID 37702107)
- [tomentosin affects reactive oxygen species metabolic process] which results in increased abundance of Reactive Oxygen Species, in Stomach, Cell Line, Tumor, Intracellular Space (PMID 32227673)
- [tomentosin affects reactive oxygen species metabolic process] which results in increased abundance of Reactive Oxygen Species, in HeLa Cells, Intracellular Space (PMID 27922187)
- [tomentosin affects reactive oxygen species metabolic process] which results in increased abundance of Reactive Oxygen Species, in Cervix Uteri, Cell Line, Tumor, Intracellular Space (PMID 27922187)
- [tomentosin affects reactive oxygen species metabolic process] which results in increased abundance of Reactive Oxygen Species, in Pancreas, Cell Line, Tumor (PMID 35988885)
- [toosendanin affects reactive oxygen species metabolic process] which results in increased abundance of Reactive Oxygen Species, in Hep G2 Cells (PMID 36801351)
- [[toxoflavin co-treated with dihydrolipoic acid] results in increased reactive oxygen species metabolic process] which results in increased abundance of Reactive Oxygen Species (PMID 35840659)
- [[toxoflavin co-treated with Dithiothreitol] results in increased reactive oxygen species metabolic process] which results in increased abundance of Reactive Oxygen Species (PMID 35840659)
- [[toxoflavin co-treated with Glutathione] results in increased reactive oxygen species metabolic process] which results in increased abundance of Reactive Oxygen Species (PMID 35840659)
- [[toxoflavin co-treated with Mercaptoethanol] results in increased reactive oxygen species metabolic process] which results in increased abundance of Reactive Oxygen Species (PMID 35840659)
- [toxoflavin results in increased reactive oxygen species metabolic process] which results in increased abundance of Reactive Oxygen Species (PMID 35840659)
- [Trabectedin affects reactive oxygen species metabolic process] which results in increased abundance of Reactive Oxygen Species, in A549 Cells (PMID 36396105)
- TRAF3IP2 protein inhibits the reaction [Hesperidin inhibits the reaction [[TNF protein results in increased reactive oxygen species metabolic process] which results in increased abundance of Reactive Oxygen Species]], in Human Umbilical Vein Endothelial Cells (PMID 39987982)
- tremulacin inhibits the reaction [[TNF protein results in increased reactive oxygen species metabolic process] which results in increased abundance of Reactive Oxygen Species], in Dermis, Fibroblasts, Cells, Cultured, Intracellular Space (PMID 39127184)
- [Tretinoin affects reactive oxygen species metabolic process] which results in decreased abundance of Reactive Oxygen Species, in Neurons, Cell Line, Tumor (PMID 38040126)
- [Tretinoin affects reactive oxygen species metabolic process] which results in decreased abundance of Reactive Oxygen Species, in Blood, Cell Line, Tumor (PMID 37446117)
- [Tretinoin affects reactive oxygen species metabolic process] which results in increased abundance of Reactive Oxygen Species, in Bone Marrow Cells, Cell Line, Tumor (PMID 33167477)
- [[Tretinoin co-treated with Arsenic Trioxide] results in increased reactive oxygen species metabolic process] which results in increased abundance of Reactive Oxygen Species, in Blood, Cell Line, Tumor (PMID 37446117)
- Tretinoin inhibits the reaction [[Arsenic Trioxide affects reactive oxygen species metabolic process] which results in increased abundance of Reactive Oxygen Species], in Blood, Cell Line, Tumor (PMID 37446117)
- [tri-(2-chloroisopropyl)phosphate affects reactive oxygen species metabolic process] which results in decreased abundance of Reactive Oxygen Species, in Hep G2 Cells (PMID 38518089)
- [trichloroacetonitrile affects reactive oxygen species metabolic process] which results in increased abundance of Reactive Oxygen Species, in HaCaT Cells, Intracellular Space (PMID 35842135)
- [Trichloroethylene affects reactive oxygen species metabolic process] which results in increased abundance of Reactive Oxygen Species, in Hepatocytes, Cells, Cultured (PMID 29722447)
- [Trichloroethylene affects reactive oxygen species metabolic process] which results in increased abundance of Reactive Oxygen Species, in HaCaT Cells, Intracellular Space (PMID 25855085)
- [triethylene glycol dimethacrylate affects reactive oxygen species metabolic process] which results in increased abundance of Reactive Oxygen Species, in Odontoblasts, Cell Line, Intracellular Space (PMID 33248029)
- [triflumuron affects reactive oxygen species metabolic process] which results in increased abundance of Reactive Oxygen Species, in HCT116 Cells (PMID 32312157)
- [Trifluoperazine affects reactive oxygen species metabolic process] which results in increased abundance of Reactive Oxygen Species, in Bone and Bones, Cell Line, Tumor (PMID 38360085)
- Triiodothyronine inhibits the reaction [[Acetaminophen affects reactive oxygen species metabolic process] which results in increased abundance of Reactive Oxygen Species], in Liver, Cell Line (PMID 35662663)
- [tri-o-cresyl phosphate affects reactive oxygen species metabolic process] which results in increased abundance of Reactive Oxygen Species, in Neurons, Cell Line, Tumor (PMID 33617914)
- [triphenyl phosphate affects reactive oxygen species metabolic process] which results in decreased abundance of Reactive Oxygen Species, in Hep G2 Cells (PMID 38518089)
- [triphenyltin affects reactive oxygen species metabolic process] which results in increased abundance of Reactive Oxygen Species, in Adrenal Cortex, Cell Line, Tumor (PMID 31765896)
- [triptolide affects reactive oxygen species metabolic process] which results in increased abundance of Reactive Oxygen Species, in Hep G2 Cells (PMID 31218727)
- [triptolide results in increased reactive oxygen species metabolic process] which results in increased abundance of Reactive Oxygen Species, in Hepatocytes, Cell Line, Transformed (PMID 34758665)
- [tris(1,3-dichloro-2-propyl)phosphate affects reactive oxygen species metabolic process] which results in increased abundance of Reactive Oxygen Species, in Neurons, Cell Line, Tumor (PMID 28025121)
- [tris(2-butoxyethyl) phosphate affects reactive oxygen species metabolic process] which results in decreased abundance of Reactive Oxygen Species, in Hep G2 Cells (PMID 38518089)
- TRPV1 protein promotes the reaction [[evodiamine affects reactive oxygen species metabolic process] which results in increased abundance of Reactive Oxygen Species], in Stomach, Cell Line, Tumor, Intracellular Space (PMID 34808100)
- tubeimoside II inhibits the reaction [[TGFB1 protein affects reactive oxygen species metabolic process] which results in increased abundance of Reactive Oxygen Species], in Retina, Cell Line, Tumor, Intracellular Space (PMID 33412154)
- [tubocapsenolide A affects reactive oxygen species metabolic process] which results in increased abundance of Reactive Oxygen Species, in Breast, Cell Line, Tumor, Intracellular Space (PMID 18442981, 30199842)
- [[TVB-3664 co-treated with trametinib] results in increased reactive oxygen species metabolic process] which results in increased abundance of Reactive Oxygen Species, in Melanocytes, Cell Line, Tumor (PMID 37072838)
- [TXN protein affects reactive oxygen species metabolic process] which affects the abundance of Reactive Oxygen Species, in Hep G2 Cells (PMID 36812960)
- [TXN protein affects reactive oxygen species metabolic process] which affects the abundance of Reactive Oxygen Species, in Liver, Cell Line, Tumor (PMID 36812960)
- TXN protein affects the reaction [[calycosin-7-O-beta-D-glucoside affects reactive oxygen species metabolic process] which results in increased abundance of Reactive Oxygen Species], in Hep G2 Cells (PMID 36812960)
- TXN protein affects the reaction [[calycosin-7-O-beta-D-glucoside affects reactive oxygen species metabolic process] which results in increased abundance of Reactive Oxygen Species], in Liver, Cell Line, Tumor (PMID 36812960)
- U 0126 inhibits the reaction [[Oxygen deficiency affects reactive oxygen species metabolic process] which results in increased abundance of Reactive Oxygen Species], in Human Umbilical Vein Endothelial Cells, Intracellular Space (PMID 26906511)
- [Ursolic Acid affects reactive oxygen species metabolic process] which results in increased abundance of Reactive Oxygen Species, in Kidney Tubules, Proximal, Epithelial Cells, Cell Line (PMID 36587836)
- Ursolic Acid inhibits the reaction [[ochratoxin A affects reactive oxygen species metabolic process] which results in increased abundance of Reactive Oxygen Species], in Kidney Tubules, Proximal, Epithelial Cells, Cell Line (PMID 36587836)
- USP7 protein affects the reaction [[Arsenic affects reactive oxygen species metabolic process] which results in increased abundance of Reactive Oxygen Species], in Hep G2 Cells (PMID 35821281)
- USP7 protein mutant form affects the reaction [USP7 protein affects the reaction [[Arsenic affects reactive oxygen species metabolic process] which results in increased abundance of Reactive Oxygen Species]], in Hep G2 Cells (PMID 35821281)
- [Valproic Acid affects reactive oxygen species metabolic process] which results in increased abundance of Reactive Oxygen Species, in Hepatocytes, Cell Line (PMID 33007364)
- [Valproic Acid affects reactive oxygen species metabolic process] which results in increased abundance of Reactive Oxygen Species, in Hep G2 Cells (PMID 35156134)
- [Valproic Acid affects reactive oxygen species metabolic process] which results in increased abundance of Reactive Oxygen Species, in Hepatocytes, Cells, Cultured (PMID 35156134)
- [Valproic Acid affects reactive oxygen species metabolic process] which results in increased abundance of Reactive Oxygen Species, in Neurons, Cell Line, Tumor (PMID 34748853)
- Valproic Acid inhibits the reaction [[Oxidopamine affects reactive oxygen species metabolic process] which results in increased abundance of Reactive Oxygen Species], in Dopaminergic Neurons, Cell Line, Tumor, Intracellular Space (PMID 32167238)
- valspodar promotes the reaction [[Doxorubicin affects reactive oxygen species metabolic process] which results in increased abundance of Reactive Oxygen Species], in A549 Cells, Intracellular Space (PMID 35478211)
- valspodar promotes the reaction [[Ethanol affects reactive oxygen species metabolic process] which results in increased abundance of Reactive Oxygen Species], in A549 Cells, Intracellular Space (PMID 35478211)
- valspodar promotes the reaction [[Hydrogen Peroxide affects reactive oxygen species metabolic process] which results in increased abundance of Reactive Oxygen Species], in A549 Cells, Intracellular Space (PMID 35478211)
- valspodar promotes the reaction [[titanium dioxide affects reactive oxygen species metabolic process] which results in increased abundance of Reactive Oxygen Species], in A549 Cells (PMID 33766574)
- valspodar promotes the reaction [[titanium dioxide affects reactive oxygen species metabolic process] which results in increased abundance of Reactive Oxygen Species], in HeLa Cells (PMID 33766574)
- [valtrate results in increased reactive oxygen species metabolic process] which results in increased abundance of Reactive Oxygen Species, in A549 Cells (PMID 36048842)
- [valtrate results in increased reactive oxygen species metabolic process] which results in increased abundance of Reactive Oxygen Species, in Lung, Cell Line, Tumor (PMID 36048842)
- vanillin inhibits the reaction [[Cadmium Chloride affects reactive oxygen species metabolic process] which results in increased abundance of Reactive Oxygen Species], in Erythrocytes (PMID 37336463)
- [Vehicle Emissions affects reactive oxygen species metabolic process] which results in increased abundance of Reactive Oxygen Species, in B-Lymphocytes, Cell Line (PMID 23567252)
- [Vehicle Emissions affects reactive oxygen species metabolic process] which results in increased abundance of Reactive Oxygen Species, in A549 Cells (PMID 23567252)
- [[Vehicle Emissions results in increased abundance of Particulate Matter] which results in increased reactive oxygen species metabolic process] which results in increased abundance of Reactive Oxygen Species, in A549 Cells, Intracellular Space (PMID 37832483)
- [[Vehicle Emissions results in increased abundance of Particulate Matter] which results in increased reactive oxygen species metabolic process] which results in increased abundance of Reactive Oxygen Species, in Bronchi, Epithelial Cells, Cell Line, Transformed, Intracellular Space (PMID 37832483)
- [[venetoclax co-treated with WEHI-539] affects reactive oxygen species metabolic process] which results in increased abundance of Reactive Oxygen Species, in U937 Cells (PMID 35561756)
- [[venetoclax co-treated with WEHI-539 co-treated with hydroquinone] affects reactive oxygen species metabolic process] which results in increased abundance of Reactive Oxygen Species, in U937 Cells (PMID 35561756)
- [[verbascose co-treated with IFNG protein] affects reactive oxygen species metabolic process] which results in increased abundance of Reactive Oxygen Species, in Caco-2 Cells (PMID 33130239)
- [[verbascose co-treated with IFNG protein co-treated with lipopolysaccharide, Escherichia coli O111 B4] affects reactive oxygen species metabolic process] which results in decreased abundance of Reactive Oxygen Species, in THP-1 Cells (PMID 33130239)
- verlukast promotes the reaction [[Doxorubicin affects reactive oxygen species metabolic process] which results in increased abundance of Reactive Oxygen Species], in A549 Cells, Intracellular Space (PMID 35478211)
- verlukast promotes the reaction [[Ethanol affects reactive oxygen species metabolic process] which results in increased abundance of Reactive Oxygen Species], in A549 Cells, Intracellular Space (PMID 35478211)
- verlukast promotes the reaction [[Hydrogen Peroxide affects reactive oxygen species metabolic process] which results in increased abundance of Reactive Oxygen Species], in A549 Cells, Intracellular Space (PMID 35478211)
- verlukast promotes the reaction [[titanium dioxide affects reactive oxygen species metabolic process] which results in increased abundance of Reactive Oxygen Species], in A549 Cells (PMID 33766574)
- verlukast promotes the reaction [[titanium dioxide affects reactive oxygen species metabolic process] which results in increased abundance of Reactive Oxygen Species], in HeLa Cells (PMID 33766574)
- [[verlukast results in increased susceptibility to Arsenic] which results in increased reactive oxygen species metabolic process] which results in increased abundance of Reactive Oxygen Species, in Liver, Epithelial Cells, Cell Line, Transformed (PMID 38065500)
- [vernodalin affects reactive oxygen species metabolic process] which results in increased abundance of Reactive Oxygen Species, in HT29 Cells (PMID 32726518)
- [vernodalin affects reactive oxygen species metabolic process] which results in increased abundance of Reactive Oxygen Species, in HCT116 Cells (PMID 32726518)
- [versicolorin A affects reactive oxygen species metabolic process] which results in increased abundance of Reactive Oxygen Species, in Caco-2 Cells (PMID 32106047)
- [Vinblastine results in increased reactive oxygen species metabolic process] which results in increased abundance of Reactive Oxygen Species, in MDA-MB-231 Cells (PMID 38101600)
- Vitamin E inhibits the reaction [[2,3,5-trichloro-6-phenyl-(1,4)benzoquinone affects reactive oxygen species metabolic process] which results in increased abundance of Reactive Oxygen Species], in Human Umbilical Vein Endothelial Cells (PMID 35349355)
- Vitamin E inhibits the reaction [[bioallethrin affects reactive oxygen species metabolic process] which results in increased abundance of Reactive Oxygen Species], in Brain, Cell Line, Tumor, Intracellular Space (PMID 35511042)
- [Vitamin K 3 affects reactive oxygen species metabolic process] which results in increased abundance of Reactive Oxygen Species, in Neurons, Cell Line, Tumor, Intracellular Space (PMID 34029635)
- [Vitamin K 3 affects reactive oxygen species metabolic process] which results in increased abundance of Reactive Oxygen Species, in Insulin-Secreting Cells, Cell Line, Transformed (PMID 35563431)
- Vorinostat inhibits the reaction [[IL1A protein affects reactive oxygen species metabolic process] which results in increased abundance of Reactive Oxygen Species], in Chondrocytes, Cell Line, Mitochondria (PMID 34250664)
- [WEHI-539 affects reactive oxygen species metabolic process] which results in increased abundance of Reactive Oxygen Species, in U937 Cells (PMID 35561756)
- [WEHI-539 affects reactive oxygen species metabolic process] which results in increased abundance of Reactive Oxygen Species, in U937 Cells, Mitochondria (PMID 35561756)
- [wogonin affects reactive oxygen species metabolic process] which results in increased abundance of Reactive Oxygen Species, in Breast, Cell Line, Tumor (PMID 32671444)
- wogonin inhibits the reaction [[Benzo(a)pyrene affects reactive oxygen species metabolic process] which results in increased abundance of Reactive Oxygen Species], in Lung, Epithelial Cells, Cell Line, Intracellular Space (PMID 37515497)
- Wortmannin inhibits the reaction [formononetin inhibits the reaction [[Hydrogen Peroxide affects reactive oxygen species metabolic process] which results in increased abundance of Reactive Oxygen Species]], in Neurons, Cell Line, Tumor, Intracellular Space (PMID 34077701)
- WWTR1 protein affects the reaction [[bisphenol A affects reactive oxygen species metabolic process] which results in increased abundance of Reactive Oxygen Species], in Trophoblasts, Cell Line, Transformed (PMID 38326183)
- [WZ35 compound affects reactive oxygen species metabolic process] which results in increased abundance of Reactive Oxygen Species, in Stomach, Cell Line, Tumor, Intracellular Space (PMID 31958483)
- [xanthohumol affects reactive oxygen species metabolic process] which results in increased abundance of Reactive Oxygen Species, in HL-60 Cells (PMID 31629901)
- YAP1 protein affects the reaction [[bisphenol A affects reactive oxygen species metabolic process] which results in increased abundance of Reactive Oxygen Species], in Trophoblasts, Cell Line, Transformed (PMID 38326183)
- [[Zearalenone co-treated with deoxynivalenol] affects reactive oxygen species metabolic process] which results in increased abundance of Reactive Oxygen Species, in Hep G2 Cells (PMID 35090964)
- [Zinc Oxide affects reactive oxygen species metabolic process] which results in increased abundance of Reactive Oxygen Species, in Macrophages (PMID 32712770)
- [Ziram affects reactive oxygen species metabolic process] which results in decreased abundance of Reactive Oxygen Species, in Macrophages (PMID 32712770)
- Ziram inhibits the reaction [[Tetradecanoylphorbol Acetate affects reactive oxygen species metabolic process] which results in increased abundance of Reactive Oxygen Species], in Macrophages (PMID 32712770)
- Ziram inhibits the reaction [[Zinc Oxide affects reactive oxygen species metabolic process] which results in increased abundance of Reactive Oxygen Species], in Macrophages (PMID 32712770)
- [hinokiflavone results in increased regulation of cell cycle] which results in increased abundance of Reactive Oxygen Species, in Cell Line, Tumor (PMID 29635122)
- Reactive Oxygen Species affects regulation of JNK cascade, in Ureter, Epithelial Cells, Cell Line (PMID 23591579)
- [methoxyacetic acid results in increased abundance of Reactive Oxygen Species] which affects regulation of mitochondrial membrane potential, in Fibroblasts, Cell Line (PMID 21573189)
- withanone inhibits the reaction [[methoxyacetic acid results in increased abundance of Reactive Oxygen Species] which affects regulation of mitochondrial membrane potential], in Fibroblasts, Cell Line (PMID 21573189)
- Reactive Oxygen Species affects regulation of mitotic cell cycle, in Hep G2 Cells (PMID 25800948)
- Reactive Oxygen Species affects regulation of mitotic cell cycle, in Caco-2 Cells (PMID 25800948)
- Reactive Oxygen Species affects regulation of p38MAPK cascade, in Ureter, Epithelial Cells, Cell Line (PMID 23591579)
- ammonium 2,3,3,3-tetrafluoro-2-(heptafluoropropoxy)-propanoate inhibits the reaction [[Tetradecanoylphorbol Acetate results in increased respiratory burst] which results in increased abundance of Reactive Oxygen Species], in HL-60 Cells (PMID 36788734)
- ammonium 2,3,3,3-tetrafluoro-2-(heptafluoropropoxy)-propanoate inhibits the reaction [[Tetradecanoylphorbol Acetate results in increased respiratory burst] which results in increased abundance of Reactive Oxygen Species], in Neutrophils (PMID 36788734)
- [emamectin benzoate results in decreased respiratory burst] which results in decreased abundance of Reactive Oxygen Species, in THP-1 Cells, Macrophages, Intracellular Space (PMID 36269090)
- perfluorohexanoic acid inhibits the reaction [[Tetradecanoylphorbol Acetate results in increased respiratory burst] which results in increased abundance of Reactive Oxygen Species], in HL-60 Cells (PMID 36788734)
- perfluorooctanoic acid inhibits the reaction [[Tetradecanoylphorbol Acetate results in increased respiratory burst] which results in increased abundance of Reactive Oxygen Species], in HL-60 Cells (PMID 36788734)
- [cobaltous chloride results in decreased response to gamma radiation] which results in decreased abundance of Reactive Oxygen Species, in Hep G2 Cells (PMID 23065176)
- HIF1A protein promotes the reaction [[cobaltous chloride results in decreased response to gamma radiation] which results in decreased abundance of Reactive Oxygen Species], in Hep G2 Cells (PMID 23065176)
- Acetylcysteine inhibits the reaction [[[Vorinostat co-treated with Bortezomib] results in increased abundance of Reactive Oxygen Species] which results in increased response to oxidative stress], in B-Lymphocytes, Cell Line, Tumor (PMID 18005386)
- [[Bortezomib co-treated with Vorinostat] results in increased abundance of Reactive Oxygen Species] which results in increased response to oxidative stress, in B-Lymphocytes, Cell Line, Tumor (PMID 18005386)
- [Dipyridamole results in decreased abundance of Reactive Oxygen Species] inhibits the reaction [tert-Butylhydroperoxide results in increased response to oxidative stress], in Blood Vessels, Endothelial Cells (PMID 16046616)
- nickel sulfate promotes the reaction [Reactive Oxygen Species results in increased response to oxidative stress], in Human Umbilical Vein Endothelial Cells (PMID 35499276)
- Reactive Oxygen Species results in increased superoxide anion generation, in Bronchi, Epithelial Cells (PMID 31836726)
